One subsystem of OptFlux repository model iCyn731, a genome-scale metabolic model of an organism that the file does not name: 3 reactions and 3 genes.
The model file names no subsystems; reactions are grouped by the subsystem or pathway that their identifiers have in BiGG, VMH, KEGG or MetaCyc, so a group may be only a fragment of its pathway.

reaction | equation | compartment | EC | gene rule | PMID
Undecaprenyl-diphosphate phosphohydrolase | H2O + Bactoprenyl diphosphate => H+ + Phosphate + Undecaprenylphosphate | cytosol | 3.6.1.27 | Cyan7425_3549 | -
UDPMurAc(oyl-L-Ala-D-gamma-Glu-L-Lys-D-Ala-D-Ala):undecaprenyl- | UDP-N-acetylmuramoyl-L-alanyl-D-glutamyl-6-carboxy-L-lysyl-D-alanyl- D-alanine + Undecaprenylphosphate => Undecaprenyl-diphospho-N-acetylmuramoyl-L-alanyl-D-glutamyl-meso-2-6-diaminopimeloyl-D-alanyl-D-alanine + UMP | cytosol | 2.7.8.13 | Cyan7425_3894 | -
UDP-N-acetylglucosamine-N-acetylmuramyl-(pentapeptide)pyrophosphoryl-undecaprenol N-acetylglucosamine transferase | UDP-N-acetylglucosamine + Undecaprenyl-diphospho-N-acetylmuramoyl-L-alanyl-D-glutamyl-meso-2-6-diaminopimeloyl-D-alanyl-D-alanine => H+ + UDP + Undecaprenyl-diphospho-N-acetylmuramoyl--N-acetylglucosamine-L-ala-D-glu-meso-2-6-diaminopimeloyl-D-ala-D-ala | cytosol | 2.4.1.227 | Cyan7425_1262 | -

Genes: Cyan7425_1262, Cyan7425_3549, Cyan7425_3894

Subsystem: Peptidoglycan biosynthesis